Relations between molecules in a Saccharomyces cerevisiae pathway from KEGG (part 3 of 5).
The pairs below are inferred automatically from reactions and complexes. Any citations are for those, not for the pair itself.

L-cystathionine is used to produce 2-oxobutanoic acid, ammonia [PMID 10212249, 19261609]; L-cysteine, L-homocysteine, L-serine, O-acetyl-L-homoserine, pyruvic acid.
hydrogen donor is used to produce acceptor, hydrogen sulfide, succinic acid.
1-O-acyl-sn-glycero-3-phosphocholine(1+) is used to produce 1,2-diacyl-sn-glycero-3-phosphocholine(1+) [PMID 12925777, 14551214, 16243729, 16704971, 16864775, 17082194 and 9 more]; Lecithin.
reduced ferredoxin is used to produce 2-oxoglutaric acid, 5-methyltetrahydrofolic acid, coenzyme A, hydrogen sulfide, oxidized ferredoxin, pyruvic acid.
L-gamma-glutamyl-L-cysteine is used to produce ATP, L-cysteine, L-glutamic acid; glutathione [PMID 7646467, 10369661].
but-1-ene-1,2,4-tricarboxylic acid is used to produce Homocitrate, Homoisocitrate.
phosphatidylglycerol is used to produce CMP, cardiolipin [PMID 16547353, 16678169]; glycerol.
1-phosphatidyl-1D-myo-inositol 4-phosphate is used to produce 1-phosphatidyl-1D-myo-inositol 4,5-bisphosphate [PMID 9211928, 12422219, 15464023, 16707488, 16880396, 16979564 and 4 more].
N-Acetyl-L-glutamate is used to produce L-glutamic acid, N(2)-acetyl-L-ornithine, N-acetyl-L-gamma-glutamyl phosphate, acetyl-CoA.
hydrogencarbonate is used to produce malonyl-CoA [PMID 7732023, 16854592, 18455495]; L-glutamic acid, oxaloacetic acid, urea-1-carboxylic acid; carbamoyl phosphate [PMID 4684686, 6249820, 8619816].
5-aminolevulinic acid is used to produce glycine, succinyl-CoA; porphobilinogen [PMID 7354072, 10706561, 11032836, 11032841, 15381398].
GDP is used to produce ADP, GDP-alpha-D-mannose, GDP-mannose, GTP, N,N'-diacetylchitobiosyldiphosphodolichol, alpha-D-Man-(1->3)-[alpha-D-Man-(1->6)]-beta-D-Man-(1->4)-beta-D-GlcNAc-(1->4)-2-alpha-D-GlcNAc(PP-Dol), alpha-D-mannosyl-beta-D-mannosyldiacetylchitobiosyldiphosphodolichol, beta-D-mannosyldiacetylchitobiosyldiphosphodolichol; ATP [PMID 177353, 211390, 6248551, 8663313]; guanosine 5'-monophosphate [PMID 177353, 211390, 6248551, 8663313, 9556635, 10400613 and 6 more].
O-phosphoethanolamine is used to produce 1-(alk-1-enyl)-2-acyl-sn-glycero-3-phosphoethanolamine, ATP, ethanolamine.
L-cysteine is used to produce 3-mercaptopyruvic acid, CMP, L-cystathionine, L-gamma-glutamyl-L-cysteine, L-glutamic acid, N-[(R)-4-phosphopantothenoyl]-L-cysteine, O-acetyl-L-serine, Thioredoxin, Thiosulfate, acetic acid, adenosine 5'-monophosphate, glutamic acid, hydrogen sulfide.
cytidine is used to produce IDP, UDP, ammonia, dADP, dCDP, dGDP, dTDP, dUDP; uridine [PMID 7923172, 15689149]; CMP [PMID 195585, 11306702, 12199906, 14609716, 15130468].
L-homocysteine is used to produce (6S)-5,6,7,8-tetrahydrofolic acid, L-cystathionine, L-methionine, N,N-dimethylglycine, O-acetyl-L-homoserine, O-succinyl-L-homoserine, S-adenosyl-L-homocysteine, Thioredoxin, Thiosulfate, hydrogen sulfide, tetrahydropteroyltri-L-glutamic acid.
hydroquinone is used to produce (S)-dihydroorotic acid, 1,4-benzoquinone, L-proline, succinic acid.
inosine is used to produce adenosine, alpha-D-ribose 1-phosphate; hypoxanthine [PMID 2104852, 3029074, 6771276].
6,7-dimethyl-8-(1-D-ribityl)lumazine is used to produce 2-hydroxy-3-oxobutyl phosphate, 5-amino-6-(D-ribitylamino)uracil, riboflavin.
5-methyltetrahydropteroyltri-L-glutamic acid is used to produce L-methionine, tetrahydropteroyltri-L-glutamic acid.
FMN is used to produce ATP, CTP, riboflavin.
dUMP is used to produce dTMP, dihydrofolic acid [PMID 2656695, 11278511]; dUTP.
dUTP is used to produce CMP, uridine 5'-monophosphate; dUMP [PMID 8631816, 8805593]; dUDP [PMID 1851158, 9488696, 10799505, 11277919, 12972261, 13211603 and 1 more].
Heme is used to produce iron(2+), protoporphyrin.
UDP is used to produce UTP [PMID 1851158, 9488696, 10799505, 11277919, 12972261, 13211603 and 1 more]; N-acetyl-D-glucosaminyldiphosphodolichol, UDP-D-glucose, UDP-N-acetyl-alpha-D-glucosamine, UDPglucose, cytidine, dolichyl phosphate, uridine.
alpha-D-glucose 6-phosphate is used to produce ATP, alpha-D-glucose, alpha-D-glucose 1-phosphate, beta-D-glucose 6-phosphate.
carbamoyl phosphate is used to produce ATP, L-glutamine, hydrogencarbonate; L-citrulline [PMID 6372096, 11237854].
CTP is used to produce ATP [PMID 1851158, 9488696, 10799505, 11277919, 12972261, 13211603 and 1 more]; CMP, CMP-2-aminoethylphosphonate, FMN, L-glutamine, N-[(R)-4-phosphopantothenoyl]-L-cysteine, UTP, ammonia; dolichyl phosphate [PMID 12213788, 17273964]; CDP-choline [PMID 9593753]; CDP [PMID 1851158, 8995405, 9364474, 9488696, 9556635, 10510450 and 12 more]; CDP-diacylglycerol [PMID 3718705, 8380172, 9407135].
5'-adenylyl sulfate is used to produce ATP, adenosine 5'-monophosphate, sulfuric acid; 3'-phospho-5'-adenylyl sulfate [PMID 9576487, 9668121, 9771708].
Each of 9H-xanthine, Xanthine is used to produce xanthosine.
beta-D-glucose 6-phosphate is used to produce 6-O-phosphono-D-glucono-1,5-lactone, alpha-D-glucose 6-phosphate.
N,N-dimethylglycine is used to produce L-homocysteine, glycine betaine.
glycine betaine is used to produce L-methionine, N,N-dimethylglycine.
glycerol is used to produce sn-glycerol 3-phosphate [PMID 15845384]; phosphatidylglycerol.
methanol is used to produce Reduced cytochrome cL, formaldehyde, hydrogen peroxide.
obtusifoliol is used to produce 4alpha-methyl-5alpha-ergosta-8,14,24(28)-trien-3beta-ol, formic acid.
3-phospho-D-glyceric acid is used to produce 3-Phosphonooxypyruvate [PMID 19235232].
Ribose 5-phosphate is used to produce D-glyceraldehyde 3-phosphate, D-ribulose 5-phosphate, sedoheptulose 7-phosphate.
L-gamma-glutamyl phosphate is used to produce ATP, L-glutamic acid.
2-Methylserine is used to produce (6R)-5,10-methylenetetrahydrofolic acid, D-alanine.
IDP is used to produce ITP, coenzyme A, cytidine, oxaloacetic acid, succinic acid, uridine.
4,4-dimethyl-5alpha-cholesta-8,14,24-trien-3beta-ol is used to produce lanosterol; 14-demethyllanosterol [PMID 9878250, 12618959, 16784888].
1,2-diacyl-sn-glycerol is used to produce coenzyme A, triglyceride [PMID 9756920, 11481335, 11672446, 14521909, 15671038]; CMP, phosphatidylethanolamine [PMID 10191259, 10893425, 12216837, 12221122, 17132865]; 1,2-diacyl-sn-glycero-3-phosphocholine(1+) [PMID 10191259, 10893425, 12216837, 12221122]; Glyceride, Lecithin, fatty acid.
Each of trypanothione, ROOH is used to produce Oxidized trypanothione.
transfer RNA is used to produce tRNA containing 6-isopentenyladenosine.
Homocitrate is used to produce 2-oxoglutaric acid, acetyl-CoA, but-1-ene-1,2,4-tricarboxylic acid.
triglyceride is used to produce 1,2-diacyl-sn-glycerol, acyl-CoA, fatty acid.
3-dehydrosphinganine is used to produce sphinganine.
L-tyrosine is used to produce (4-hydroxyphenyl)pyruvic acid, L-alanine, L-glutamic acid, ammonia, hydrogen peroxide.
all-trans-retinal is used to produce all-trans-retinol [PMID 9705317, 11245473, 12036956, 12226107, 12680773, 15865448 and 1 more].
oxidized ferredoxin is used to produce (6R)-5,10-methylenetetrahydrofolic acid, acetyl-CoA, reduced ferredoxin, succinyl-CoA, sulfurous acid.
L-allysine is used to produce Aminoadip.-S, L-2-Aminoadipate, L-saccharopine.
D-glucitol is used to produce D-fructose [PMID 2691249, 6870831, 12962626, 14401391]; alpha-D-glucose.
alpha-D-glucose is used to produce D-glucitol, Maltose, adenosine 5'-monophosphate; alpha-D-glucose 6-phosphate [PMID 1871135, 7150652, 8325892, 8786021, 9493266, 11780755].
3-Dehydroquinate is used to produce 3-Dehydroshikimate, 7-phospho-2-dehydro-3-deoxy-D-arabino-heptonic acid.
5-(2-hydroxyethyl)-4-methylthiazole is used to produce 4-methyl-5-(2-phosphonooxyethyl)thiazole.
3-Oxopropanoate is used to produce 2-oxoglutaric acid, beta-alanine, pyruvic acid.
CDP-diacylglycerol is used to produce 1-(3-sn-phosphatidyl)-sn-glycerol 3-phosphate, CTP, phosphatidic acid; 1-phosphatidyl-1D-myo-inositol [PMID 9407135]; CMP [PMID 9407135, 16547353, 16678169]; cardiolipin [PMID 16547353, 16678169].
sedoheptulose 1,7-bisphosphate is used to produce D-erythrose 4-phosphate, dihydroxyacetone phosphate.
alpha-D-galactose 1-phosphate is used to produce UDP-D-galactose [PMID 1897530, 2011574]; alpha-D-glucose 1-phosphate.
3'-phospho-5'-adenylyl sulfate is used to produce 5'-adenylyl sulfate, ATP, adenosine 3',5'-bismonophosphate, sulfurous acid, thioredoxin disulfide.
O-acetyl-L-serine is used to produce L-cysteine, acetic acid, sulfurous acid, thioredoxin disulfide.
acyl-CoA is used to produce coenzyme A [PMID 4721607, 8049197, 8241273, 8407899, 9212163, 9461603 and 35 more]; 1-(alk-1-enyl)-2-acyl-sn-glycero-3-phosphoethanolamine, 1-acyl-sn-glycerol 3-phosphate, 2-acyl-1-alkyl-sn-glycero-3-phosphocholine, N-acylsphinganine; triglyceride [PMID 9756920, 11481335, 14521909, 15671038].
adenosine 3',5'-bismonophosphate is used to produce 3'-phospho-5'-adenylyl sulfate, Thioredoxin.
sucrose is used to produce alpha-D-glucose [PMID 807575, 3800897, 3897250]; beta-D-fructofuranose.
fumaric acid is used to produce (N(omega)-L-arginino)succinic acid, 1,4-benzoquinone, FAD, SAICAR, acceptor, orotic acid, succinic acid.
L-lysine is used to produce L-saccharopine.
sirohydrochlorin is used to produce precorrin-2.
4-amino-2-methyl-5-phosphooxymethylpyrimidine is used to produce 4-amino-2-methyl-5-diphosphooxymethylpyrimidine.
diglyceride is used to produce CMP.
L-glutamine is used to produce 2-formamido-N(1)-(5-phospho-D-ribosyl)acetamidine, AICA ribonucleotide, CTP, D-Glucosamine phosphate, D-erythro-1-(imidazol-4-yl)glycerol 3-phosphate, Gln-tRNA(Gln), L-asparagine, L-glutamic acid, adenosine 5'-monophosphate, ammonia, anthranilic acid, carbamoyl phosphate, guanosine 5'-monophosphate, pyruvic acid.
UDP-D-glucose is used to produce dolichyl beta-D-glucosyl phosphate [PMID 10359825]; UDP [PMID 9346895, 9691087, 10359825, 19699667, 20357282, 22248338]; UDP-D-galactose [PMID 1897530, 2011574]; alpha-D-glucose 1-phosphate.
dTDP is used to produce ATP [PMID 18469]; cytidine, uridine; dTMP [PMID 18469, 9556635]; dTTP [PMID 1851158, 9488696, 10799505, 11277919, 12972261, 13211603 and 1 more].
dTTP is used to produce ATP [PMID 1851158, 9488696, 10799505, 11277919, 12972261, 13211603 and 1 more]; CMP, uridine 5'-monophosphate; dTDP [PMID 1851158, 9488696, 9556635, 10799505, 11277919, 12972261 and 2 more].
Each of 3-hexaprenyl-4,5-dihydroxybenzoic acid, 3,4-dihydroxy-5-polyprenylbenzoate is used to produce 3-Polyprenyl-4-hydroxy-5-methoxybenzoate, 3-hexaprenyl-4-hydroxy-5-methoxybenzoic acid, S-adenosyl-L-homocysteine.
indol-3-ylacetaldehyde is used to produce indole-3-acetic acid.
Hydroxyproline is used to produce C04281.
D-Fructose 1-phosphate is used to produce D-glyceraldehyde, dihydroxyacetone phosphate.
xanthosine is used to produce 9H-xanthine, Xanthine, alpha-D-ribose 1-phosphate.
Phosphocholine is used to produce ATP, CDP-choline, choline.
7-phospho-2-dehydro-3-deoxy-D-arabino-heptonic acid is used to produce 3-Dehydroquinate, D-erythrose 4-phosphate, phosphoenolpyruvic acid.
Each of 1D-myo-inositol 3-phosphate, 1D-myo-inositol 4-phosphate is used to produce myo-inositol [PMID 17068342].
thioredoxin disulfide is used to produce 3'-phospho-5'-adenylyl sulfate, CDP, O-acetyl-L-homoserine, O-acetyl-L-serine, Thioredoxin, Thiosulfate.
5-amino-6-(5-phospho-D-ribitylamino)uracil is used to produce 2,5-diamino-6-(5-phosphono)ribitylamino-4(3H)-pyrimidinone.
ergosta-5,7,22,24(28)-tetraen-3beta-ol is used to produce ergosterol.
zymosterol is used to produce S-adenosyl-L-homocysteine, fecosterol.
D-glucurono-6,3-lactone is used to produce D-glucaric acid.
N-acetyl-D-glucosaminyldiphosphodolichol is used to produce N,N'-diacetylchitobiosyldiphosphodolichol, UDP-N-acetyl-alpha-D-glucosamine, dolichyl phosphate; UDP [PMID 16100110].
Indoleglycerol phosphate is used to produce 1-(2-carboxyphenylamino)-1-deoxy-D-ribulose 5-phosphate, D-glyceraldehyde 3-phosphate, L-tryptophan.
1-(5-phospho-beta-D-ribosyl)-5-[(5-phospho-beta-D-ribosylamino)methylideneamino]imidazole-4-carboxamide is used to produce 5-[(5-phospho-1-deoxy-D-ribulos-1-ylimino)methylamino]-1-(5-phospho-beta-D-ribosyl)imidazole-4-carboxamide.
deamido-NAD(+) is used to produce ATP, L-glutamic acid, nicotinic acid D-ribonucleotide; adenosine 5'-monophosphate [PMID 12547821].
UDP-D-galactose is used to produce UDPglucose, alpha-D-galactose 1-phosphate; UDP-D-glucose [PMID 10801319, 15175331].
SAICAR is used to produce 5-amino-1-(5-phospho-D-ribosyl)imidazole-4-carboxylic acid, ATP, L-aspartic acid, fumaric acid; AICA ribonucleotide [PMID 8366112, 10958654, 18388293].
pyridoxamine 5'-phosphate is used to produce pyridoxamine.
1-phosphatidyl-1D-myo-inositol 4,5-bisphosphate is used to produce 1D-myo-inositol 1,4,5-trisphosphate [PMID 2550068, 2841328, 7612269, 7890667, 9360711, 11022047 and 5 more]; 1-phosphatidyl-1D-myo-inositol 4-phosphate [PMID 7761412, 8634694, 9428629, 10224048, 10593988, 10753883 and 8 more]; 1,2-diacyl-sn-glycerol [PMID 2550068, 2841328, 7890667, 9360711, 11022047, 11022048 and 3 more]; diglyceride [PMID 7612269, 11048639].
N(1)-(5-phospho-D-ribosyl)glycinamide is used to produce 5-phospho-beta-D-ribosylamine, ATP, N-(N-formylglycyl)-5-O-phosphono-beta-D-ribofuranosylamine, glycine; (6S)-5,6,7,8-tetrahydrofolic acid [PMID 2147474, 11381136, 12450384, 18388293].
pyrroloquinoline quinol is used to produce pyrroloquinoline quinone, shikimic acid.
holo-[acyl-carrier protein] is used to produce Butyryl-[acp], Hexanoyl-[acp], Lipoyl-[acp], acetyl-[acyl-carrier protein], apoprotein, carboxyacetyl-[acyl-carrier protein], decanoyl-[acyl-carrier protein], myristoyl-[acyl-carrier protein], octanoyl-[acyl-carrier protein], palmitoyl-[acyl-carrier protein].
14-demethyllanosterol is used to produce 4,4-dimethyl-5alpha-cholesta-8,14,24-trien-3beta-ol, 4beta-methylzymosterol-4alpha-carboxylic acid.
7,8-dihydroneopterin 3'-triphosphate is used to produce 2,5-diamino-6-(5-triphosphoryl-3,4-trihydroxy-2-oxopentyl)amino-4-oxopyrimidine, 7,8-dihydroneopterin.
1-(5-phospho-beta-D-ribosyl)-5'-AMP is used to produce 1-(5-phospho-beta-D-ribosyl)-5-[(5-phospho-beta-D-ribosylamino)methylideneamino]imidazole-4-carboxamide.
5-formamido-1-(5-phospho-D-ribosyl)imidazole-4-carboxamide is used to produce 10-formyltetrahydrofolic acid, AICA ribonucleotide, ATP, formic acid.
beta-D-mannosyldiacetylchitobiosyldiphosphodolichol is used to produce GDP, GDP-alpha-D-mannose, GDP-mannose, N,N'-diacetylchitobiosyldiphosphodolichol, alpha-D-mannosyl-beta-D-mannosyldiacetylchitobiosyldiphosphodolichol.
L-arabinitol is used to produce arabinose.
pyridoxal 5'-phosphate is used to produce Pyridoxal.
AICA ribonucleotide is used to produce (6S)-5,6,7,8-tetrahydrofolic acid, 5-formamido-1-(5-phospho-D-ribosyl)imidazole-4-carboxamide [PMID 8567683, 11096114, 18388293]; SAICAR.
(2S)-2-hydroxy-2-methyl-3-oxobutanoic acid is used to produce  2-Oxo-3-hydroxyisovalerate.
2-formamido-N(1)-(5-phospho-D-ribosyl)acetamidine is used to produce 5-amino-1-(5-phospho-beta-D-ribosyl)imidazole, ATP, L-glutamine, N-(N-formylglycyl)-5-O-phosphono-beta-D-ribofuranosylamine.
1-alkenyl-2-acylglycerol is used to produce 1-(alk-1-enyl)-2-acyl-sn-glycero-3-phosphoethanolamine, CMP.
4alpha-methylzymosterol is used to produce 3-dehydro-4-methylzymosterol.
(6R)-5,10-methylenetetrahydrofolic acid is used to produce (6R)-5,10-methenyltetrahydrofolic acid, (6S)-5,6,7,8-tetrahydrofolic acid, 2-Dehydropantoate, 2-Methylserine, 5-methyltetrahydrofolic acid, S(8)-aminomethyldihydrolipoylprotein, dTMP, dihydrofolic acid, oxidized ferredoxin.
Each of C06614, trans-3-chloroprop-2-en-1-ol is used to produce 3-chloroacrylaldehyde.
vanillylmandelic acid is used to produce 3-Methoxy-4-hydroxyphenylglycolaldehyde.
 5-Adenylyl-2-aminoadipate is used to produce ATP, Aminoadip.-S, L-2-Aminoadipate, adenosine 5'-monophosphate.
Each of 7,8-Diaminononanoate, S-adenosyl-4-methylthio-2-oxobutanoic acid is used to produce 8-Amino-7-oxononanoate, S-adenosyl-L-methionine.
arabinose is used to produce L-arabinitol.
acetoacetyl-[acp] is used to produce acetyl-[acyl-carrier protein], carboxyacetyl-[acyl-carrier protein].
sulfuric acid is used to produce 5'-adenylyl sulfate.
Each of cis-3-Chloroacrylic acid, cis-3-chloroprop-2-en-1-ol is used to produce cis-3-Chloroallyl aldehyde.
folic acid is used to produce dihydrofolic acid [PMID 2248959, 6323448].
C06007 is used to produce (R)-3-Hydroxy-3-methyl-2-oxopentanoate, C00671.
hexanoyl-CoA is used to produce 3-oxooctanoyl-CoA, coenzyme A, trans-hex-2-enoyl-CoA.
oxirane is used to produce acetyl-CoA.
3,4-dihydroxymandelic acid is used to produce 3,4-dihydroxymandelaldehyde.
3-oxohexanoyl-CoA is used to produce acetyl-CoA, butyryl-CoA.
C06006 is used to produce (R)-3-Hydroxy-3-methyl-2-oxopentanoate, 2-(1-hydroxyethyl)thiamine diphosphate, 2-oxobutanoic acid.
Each of 5-hydroxy-6-methoxy-3-methyl-2-octaprenyl-1,4-benzoquinone, 2-Polyprenyl-3-methyl-5-hydroxy-6-methoxy-1,4-benzoquinone is used to produce 2-Polyprenyl-3-methyl-6-methoxy-1,4-benzoquinone, 2-hexaprenyl-6-methoxy-3-methyl-1,4-benzoquinone, S-adenosyl-L-homocysteine, ubiquinone-8, ubiquinones.
5-[(5-phospho-1-deoxy-D-ribulos-1-ylimino)methylamino]-1-(5-phospho-beta-D-ribosyl)imidazole-4-carboxamide is used to produce AICA ribonucleotide, D-erythro-1-(imidazol-4-yl)glycerol 3-phosphate, L-glutamic acid.
Each of 2-hexaprenyl-6-methoxy-1,4-benzoquinone, 2-Polyprenyl-6-methoxy-1,4-benzoquinone is used to produce 2-Polyprenyl-3-methyl-6-methoxy-1,4-benzoquinone, 2-Polyprenyl-6-methoxyphenol, 2-hexaprenyl-6-methoxy-3-methyl-1,4-benzoquinone, 2-hexaprenyl-6-methoxyphenol, S-adenosyl-L-homocysteine.
Apo-[carboxylase] is used to produce adenosine 5'-monophosphate.
(5-hydroxyindol-3-yl)acetic acid is used to produce (5-hydroxyindol-3-yl)acetaldehyde.
3,4-dihydroxymandelaldehyde is used to produce 3,4-dihydroxymandelic acid.
S-methyl-5-thio-alpha-D-ribose 1-phosphate is used to produce S-methyl-5-thio-D-ribulose 1-phosphate.
3-oxolauroyl-CoA is used to produce acetyl-CoA, decanoyl-CoA.
chloroacetic acid is used to produce chloroacetaldehyde.
chloroacetaldehyde is used to produce chloroacetic acid.
3-Methoxy-4-hydroxyphenylglycolaldehyde is used to produce vanillylmandelic acid.
3,4-dihydroxyphenylacetaldehyde is used to produce (3,4-dihydroxyphenyl)acetic acid.
formamidopyrimidine nucleoside triphosphate is used to produce 2,5-diamino-6-ribosylamino-4(3H)pyrimidinone 5'-triphosphate, GTP, H2O, formic acid.
2,5-diamino-6-(5-triphosphoryl-3,4-trihydroxy-2-oxopentyl)amino-4-oxopyrimidine is used to produce 2,5-diamino-6-ribosylamino-4(3H)pyrimidinone 5'-triphosphate, 7,8-dihydroneopterin 3'-triphosphate.
beta-D-fructofuranose 1,6-bisphosphate is used to produce D-glyceraldehyde 3-phosphate, beta-D-fructofuranose 6-phosphate, dihydroxyacetone phosphate.
alpha-D-mannosyl-beta-D-mannosyldiacetylchitobiosyldiphosphodolichol is used to produce GDP, GDP-alpha-D-mannose, GDP-mannose, alpha-D-Man-(1->3)-[alpha-D-Man-(1->6)]-beta-D-Man-(1->4)-beta-D-GlcNAc-(1->4)-2-alpha-D-GlcNAc(PP-Dol), beta-D-mannosyldiacetylchitobiosyldiphosphodolichol.
S-methyl-5-thio-D-ribulose 1-phosphate is used to produce S-methyl-5-thio-alpha-D-ribose 1-phosphate.
amylose is used to produce Maltose.
(4-hydroxy-3-methoxyphenyl)acetaldehyde is used to produce homovanillic acid.
3-oxooctanoyl-CoA is used to produce acetyl-CoA, hexanoyl-CoA.
5-amino-1-(5-phospho-D-ribosyl)imidazole-4-carboxylic acid is used to produce 5-amino-1-(5-phospho-beta-D-ribosyl)imidazole, SAICAR.
3-chloroacrylaldehyde is used to produce C06614, trans-3-chloroprop-2-en-1-ol.
2-chloro(maleyl)acetic acid is used to produce cis-2-chloro-4-carboxymethylenebut-2-en-1,4-olide.
decanoyl-CoA is used to produce 3-oxolauroyl-CoA, coenzyme A, trans-dec-2-enoyl-CoA.
cardiolipin is used to produce CDP-diacylglycerol, phosphatidylglycerol.
3-oxodecanoyl-CoA is used to produce acetyl-CoA, octanoyl-CoA.
2-Deoxy-D-ribose 1-phosphate is used to produce 2'-deoxyguanosine [PMID 2104852, 3029074, 6771276].
trans-hex-2-enoyl-CoA is used to produce hexanoyl-CoA.
Each of 2-hexaprenyl-6-methoxy-3-methyl-1,4-benzoquinone, 2-Polyprenyl-3-methyl-6-methoxy-1,4-benzoquinone is used to produce 2-Polyprenyl-3-methyl-5-hydroxy-6-methoxy-1,4-benzoquinone, 2-Polyprenyl-6-methoxy-1,4-benzoquinone, 2-hexaprenyl-6-methoxy-1,4-benzoquinone, 5-hydroxy-6-methoxy-3-methyl-2-octaprenyl-1,4-benzoquinone, S-adenosyl-L-methionine.
alpha-D-mannose is used to produce D-Mannose 6-phosphate.
pyridoxine 5'-phosphate is used to produce hydrogen peroxide, pyridoxal 5'-phosphate [PMID 15182361]; pyridoxine.
dCDP is used to produce CDP, Thioredoxin, cytidine, uridine; dCTP [PMID 1851158, 9488696, 10799505, 11277919, 12972261, 13211603 and 1 more].
dUDP is used to produce cytidine, uridine; dUTP [PMID 1851158, 9488696, 10799505, 11277919, 12972261, 13211603 and 1 more].
dGDP is used to produce Thioredoxin, cytidine, uridine; dGTP [PMID 1851158, 9488696, 10799505, 11277919, 12972261, 13211603 and 1 more].
2'-deoxyinosine is used to produce 2'-deoxyadenosine.
iron(2+) is used to produce Heme.
alpha-D-glucose 1-phosphate is used to produce UDP-D-glucose, UDPglucose, alpha-D-galactose 1-phosphate, alpha-D-glucose 6-phosphate.
D-glyceraldehyde 3-phosphate is used to produce 3-phospho-D-glyceroyl dihydrogen phosphate [PMID 183598, 2793178, 3170585, 7144574, 10714828, 18910716 and 1 more]; D-erythrose 4-phosphate, D-xylulose 5-phosphate, Indoleglycerol phosphate, L-serine, Ribose 5-phosphate, beta-D-fructofuranose 1,6-bisphosphate, beta-D-fructofuranose 6-phosphate, keto-D-fructose 1,6-bisphosphate.
1-(2-carboxyphenylamino)-1-deoxy-D-ribulose 5-phosphate is used to produce C04302, Indoleglycerol phosphate.
C01304 is used to produce 2,5-diamino-6-(5-phosphono)ribitylamino-4(3H)-pyrimidinone, GTP, H2O.
Glu-tRNA(Glu) is used to produce ATP, L-glutamic acid, tRNA(Glu).
Glu-tRNA(Gln) is used to produce Gln-tRNA(Gln), L-glutamic acid.
Gln-tRNA(Gln) is used to produce ATP, Glu-tRNA(Gln), L-glutamine.
tRNA(Glu) is used to produce Glu-tRNA(Glu), adenosine 5'-monophosphate.
3-(indol-3-yl)pyruvic acid is used to produce 2-oxoglutaric acid, L-tryptophan.
4alpha-methyl-5alpha-ergosta-8,14,24(28)-trien-3beta-ol is used to produce 4alpha-Methylfecosterol, obtusifoliol.
Lipoate is used to produce lipoyl-AMP.
oxaloacetic acid is used to produce citric acid, coenzyme A [PMID 9792662, 9809442]; ATP, C05946, D-aspartic acid, IDP, L-aspartic acid, hydrogencarbonate, phosphoenolpyruvic acid; (S)-malic acid [PMID 9792106, 16740313]; pyruvic acid [PMID 15551868, 21878618, 25575590, 28286170].
phenylacetic acid is used to produce phenylacetaldehyde.
formic acid is used to produce 5-formamido-1-(5-phospho-D-ribosyl)imidazole-4-carboxamide, D-ribulose 5-phosphate, GTP, H+, H2O, NADH, carbon dioxide, coenzyme A, formamidopyrimidine nucleoside triphosphate, lanosterol, obtusifoliol, pyruvic acid; 10-formyltetrahydrofolic acid [PMID 12937168, 16171773, 19948730].
4-aminobenzoic acid is used to produce Dihydropteroate.
anthranilic acid is used to produce L-glutamine, ammonia, chorismic acid.
Each of 4-hydroxybenzoic acid, all-trans-polyprenyl diphosphate, all-trans-decaprenyl diphosphate is used to produce  Nonaprenyl-4-hydroxybenzoate, C05848.
citric acid is used to produce acetyl-CoA, oxaloacetic acid [PMID 1371749, 23932781, 24286864]; isocitric acid.
(S)-malic acid is used to produce oxaloacetic acid [PMID 9792106, 16740313]; (S)-lactic acid.
2-oxobutanoic acid is used to produce C06006, L-threonine, O-succinyl-L-homoserine, thiamine(1+) diphosphate.
allantoic acid is used to produce (-)-ureidoglycolic acid, (S)-(+)-allantoin, urea.
3-hydroxypyruvic acid is used to produce L-serine, glyoxylic acid, pyruvic acid.
keto-phenylpyruvic acid is used to produce L-phenylalanine, phenylacetaldehyde.
isocitric acid is used to produce 2-oxoglutaric acid, citric acid, oxalosuccinic acid.
1-alkyl-sn-glycero-3-phosphocholine is used to produce 2-acetyl-1-alkyl-sn-glycero-3-phosphocholine, 2-acyl-1-alkyl-sn-glycero-3-phosphocholine, coenzyme A.
2-oxoglutaric acid is used to produce (4-hydroxyphenyl)pyruvic acid, 3-(indol-3-yl)pyruvic acid, 3-Oxopropanoate, 3-mercaptopyruvic acid, 4-methyl-2-oxopentanoic acid, 4-methylthio-2-oxobutanoic acid, C05946, Homocitrate, L-glutamic acid, [Dihydrolipoyllysine-residue succinyltransferase] S-succinyldihydrolipoyllysine, coenzyme A, glutamic acid, glyoxylic acid, isocitric acid, reduced ferredoxin; succinyl-CoA [PMID 2188967, 9727038, 11752427, 15946682]; L-saccharopine [PMID 6434529, 10775527]; L-glutamic 5-semialdehyde [PMID 1737786, 6819292, 9514741]; 4-(2-aminophenyl)-2,4-dioxobutanoic acid [PMID 13069505, 18056995].
3-Dehydroshikimate is used to produce 3-Dehydroquinate, pyrroloquinoline quinone, shikimic acid.
3-Phosphonooxypyruvate is used to produce 3-phospho-D-glyceric acid.
C12835 is used to produce 2,5-Dichloro-carboxymethylenebut-2-en-4-olide.
2,5-Dichloro-carboxymethylenebut-2-en-4-olide is used to produce C12835.
biotinyl-5'-AMP is used to produce ATP, adenosine 5'-monophosphate, biotin.
Each of C26-CoA, phytosphingosine is used to produce N-acylphytosphingosine, coenzyme A.
N-acylsphinganine is used to produce N-acylphytosphingosine.
N-acylphytosphingosine is used to produce fatty acid; phytosphingosine [PMID 11356846].
Butyryl-[acp] is used to produce 3-Oxohexanoyl-[acp], holo-[acyl-carrier protein].


Pathway: Metabolic pathways